MIR425: innate immunity interactions
Curated in InnateDB. Organism: Homo sapiens.

EGR1 interacts with MIR425 (physical association; MIR425 dna). chromatin immunoprecipitation assay, lymphocyte, chronic myeloid leukemia cell line, PMID 20811575